Cytochrome P450 4B1 (gene CYP4B1, UniProt P13584, HMDBP01558, locus 1p34-p12); also called CYPIVB1, Cytochrome P450-HP

Organism: Homo sapiens
EC: 1.14.14.1
Location: Peripheral membrane protein; Peripheral membrane protein; Endoplasmic reticulum membrane; Microsome membrane
General function: Involved in monooxygenase activity
Specific function: Cytochromes P450 are a group of heme-thiolate monooxygenases. In liver microsomes, this enzyme is involved in an NADPH-dependent electron transport pathway. It oxidizes a variety of structurally unrelated compounds, including steroids, fatty acids, and xenobiotics.
Domains: p450 (PF00067)

Reactions
RH+reduced flavoprotein + Oxygen = ROH+oxidized flavoprotein + Water (experimental data)

Associated metabolites
Heme; NADPH; Androstenedione; Formic acid; Estrone; Estradiol; NADP; Testosterone; Linoleic acid; Arachidonic acid; Parathion; Oxygen; Formaldehyde; Caffeine; all-trans-Retinoic acid; Paraxanthine; Valproic acid; Water; 5,6-Epoxy-8,11,14-eicosatrienoic acid; 8,9-Epoxyeicosatrienoic acid; Testosterone sulfate; Hydrogen sulfide; 19-Hydroxyandrost-4-ene-3,17-dione; 7a-Hydroxytestosterone; 19-Oxotestosterone; 6-Hydroxymelatonin; 15(S)-HPETE; 14,15-Epoxy-5,8,11-eicosatrienoic acid; 11,12-Epoxyeicosatrienoic acid; 16(R)-HETE; 11,12,15-THETA; 11H-14,15-EETA; 11,14,15-THETA; 9,10-Epoxyoctadecenoic acid; 12,13-EpOME; Codeine; Citalopram; 15H-11,12-EETA; 19-Oxoandrost-4-ene-3,17-dione; 19-Hydroxytestosterone; 19(S)-HETE; Midazolam (PMID 11996015)

Gene Ontology
Biological process: xenobiotic metabolic process; biphenyl metabolic process; fluorene metabolic process; exogenous drug catabolic process; small molecule metabolic process
Cellular component: endoplasmic reticulum membrane
Function: heme binding; cation binding; metal ion binding; binding; catalytic activity; transition metal ion binding; oxidoreductase activity; electron carrier activity; iron ion binding; monooxygenase activity; ion binding
Molecular function: heme binding; electron carrier activity; oxygen binding; drug binding; iron ion binding; aromatase activity; fluorene oxygenase activity
Process: oxidation reduction; metabolic process

References
PMID 15489334, PMID 16710414, PMID 2574990, PMID 2298205, PMID 12142726, PMID 12695542